# FHL2 (four and a half LIM domains 2)

Organism: Homo sapiens
Source: OmniPath curated transcription factor targets

Targets, with the resources that list them (5):
- CCND1 (cyclin D1): CollecTRI, TRRUST; PMID 21377781
- NFKB1 (nuclear factor kappa B subunit 1): CollecTRI, TRRUST; PMID 18752053
- CDKN1A (cyclin dependent kinase inhibitor 1A): CollecTRI, TRRUST; PMID 21377781
- RELA (RELA proto-oncogene, NF-kB subunit): CollecTRI, TRRUST; PMID 18752053
- CDKN1B (cyclin dependent kinase inhibitor 1B): CollecTRI, TRRUST; PMID 21377781
